EFNA1 (Homo sapiens): relations recorded in NCI Pathway Interaction Database
These relations were computed from reaction records, so a cited paper may support only one of the underlying steps.

EFNA1 catalyses a step that follows the step catalysed by PIP5K1A [PMID 1652056, 7982920, 8052307, 8632828, 9029085, 9307042 and 25 more]; PIP5K1B [PMID 1652056, 7982920, 8052307, 8632828, 9029085, 9307042 and 30 more]; PIP5K1C [PMID 1652056, 7982920, 8052307, 8632828, 9029085, 9307042 and 30 more]; PITPNA [PMID 1652056, 7982920, 8052307, 9029085, 9307042, 9593664 and 24 more].
EFNA1 catalyses a step that precedes the step catalysed by CSF2 [PMID 1652056, 7556092, 7982920, 8052307, 8643691, 9029085 and 34 more]; CSF2RA [PMID 1652056, 7556092, 7982920, 8052307, 8643691, 9029085 and 34 more]; CSF2RB [PMID 1652056, 7556092, 7982920, 8052307, 8643691, 9029085 and 34 more]; INPP5D [PMID 1652056, 7556092, 7982920, 8052307, 8643691, 9029085 and 34 more]; INPPL1 [PMID 1652056, 7556092, 7982920, 8052307, 8643691, 9029085 and 34 more]; JAK2 [PMID 1652056, 7556092, 7982920, 8052307, 8643691, 9029085 and 34 more].